Relations of Homo sapiens RECQL4 in PhosphoSitePlus, through Pathway Commons

RECQL4 has its phosphorylation controlled by CDK1 [PMID 21712546, 21983960, 22115753, 22424773, 22617229, 23312004 and 10 more]; CDK2 [PMID 21712546, 21983960, 22115753, 22424773, 22617229, 23312004 and 10 more].